Automatic matches of the figure's words to Homo sapiens gene names (unchecked): CYP11A1, CYP17A1, HSD3B1, HSD3B2, HSD17B2, HSD17B3, CYP21A2, CYP11B1

Caption: The steroidogenic pathway. The synthesis of androgens occurs in the Leydig cells of the testis via the steroidogenic pathway. This pathway converts cholesterol into sex hormones, especially testosterone and dihydrotestosterone (DHT). These are necessary for the hormone-dependent stage of penis development, and disruptions in their production can cause hypospadias. Enzymes marked with a star have been implicated in human hypospadias.
Paper: The Genetic and Environmental Factors Underlying Hypospadias. Aurore Bouty, et al. Sex Dev. ;9(5):239-259. PMC5012964, F3
Pathway figure: Steroidogenic pathway
